3,4'-dihydroxy-4-keto-beta,beta-carotene (cpd34148) in ModelSEED biochemistry

formula C40H54O3, charge 0, mass 582.865; SMILES CC1=C(/C=C/C(C)=C/C=C/C(C)=C/C=C/C=C(C)/C=C/C=C(C)/C=C/C2C(C)C(=O)C(=O)CC2(C)C)C(C)(C)CCC1O; InChIKey TTZVLLXEGXQDKV-ROKXECAJSA-N

Synonyms: 3,4'-dihydroxyechinenone

MetaCyc CPD-20428

Formed in:
- O2 + 3-hydroxy-4-keto-beta,beta-carotene + Donor-H2 <=> H2O + Acceptor + 3,4'-dihydroxy-4-keto-beta,beta-carotene (rxn41109)
Consumed in:
- O2 + Donor-H2 + 3,4'-dihydroxy-4-keto-beta,beta-carotene <=> H2O + Acceptor + 3,4',4'-trihydroxy-4-keto-beta,beta-carotene (rxn45952)